# CANT1
Organism: Homo sapiens

Complexes listed under this subunit:
CANT1 x2 [PDB; PDB:1s1d, PDB:1s18, PDB:2h2n, PDB:2h2u]